References for The Proline-rich Receptor (PrR) Family (TC 8.A.202)

Hrdinka, M., P. Dráber, O. Stepánek, T. Ormsby, P. Otáhal, P. Angelisová, T. Brdicka, J. Paces, V. Horejsí, and K. Drbal. (2011). PRR7 is a transmembrane adaptor protein expressed in activated T cells involved in regulation of T cell receptor signaling and apoptosis. J. Biol. Chem. 286: 19617-19629.
Inouye, M.O., D. Colameo, I. Ammann, J. Winterer, and G. Schratt. (2022). miR-329- and miR-495-mediated Prr7 down-regulation is required for homeostatic synaptic depression in rat hippocampal neurons. Life Sci Alliance 5:.